iEK1008: Cofactor
Organism: Mycobacterium tuberculosis H37Rv
1 reaction and 1 gene.

1. Heme Degredation MhuD (MHUD1)
   H2O + O2 + Protoheme → Fe2+ + Mycobilin  (cytosol)
   Genes: Rv3592